Caption: Following Jang et al. regarding the neural differentiation mechanism of cold plasma. Plasma treatment directly induced an increase in extracellular NO and targeted mitochondria. NO contends with O2 for binding to the active site of the cytochrome c oxidase, mitochondrial electron transport chain complex IV, and reversibly impeding its activity. Mitochondrial •O2− is generated by virtue of an electron reduction of O2 by means of obstructing electron transfer in the electron transport chain. Then, mitochondrial •O2− further leads to the production of intracellular H2O2, which could activate the Trk/Ras/ERK signaling pathway in specific by playing the role of an intracellular messenger, and finally resulted in neural differentiation
Paper: Plasma medicine for neuroscience—an introduction. Xu Yan, et al. Chin Neurosurg J. 2019;5:25. PMC7398231, F6
Pathway figure: Following Jang et al
